CD36: pathway-derived functional interactions
Reactome functional interaction network. Organism: Homo sapiens.

CD36 acts on [activation] CHUK, IKBKB, IKBKG, SNAP23.
CD36 is acted on by [expression control] GATA1, PPARA, PPARG, SPI1, TFAP2A.
CD36 is functionally linked, without direction, to [same complex, shared input] APOA1, APOB, BTK, CD14, IRAK1, IRAK2, IRAK4, MYD88, TIRAP, TLR2, TLR4, TLR6, TRAF6.
CD36 is inhibited by (-) [inhibition] IRAK3, SIGIRR, SOCS1.